HSPA4: innate immunity interactions
Curated in InnateDB. Organism: Homo sapiens.

BAG1 interacts with HSPA4 (physical association). coimmunoprecipitation, fibroblast, lung, PMID 19931284; affinity chromatography technology, PMID 10671488; affinity chromatography technology, PMID 12874020; affinity chromatography technology, PMID 20156966; affinity chromatography technology, PMID 19229298; affinity chromatography technology, PMID 15603737; affinity chromatography technology, PMID 11231577
Cleavage reaction involving GZMB and HSPA4 (protein cleavage; GZMB as enzyme, HSPA4 as enzyme target). protease assay, PMID 16798735
Complex of 4 interactors (physical association). anti tag coimmunoprecipitation, PMID 15218035
GZMB interacts with HSPA4 (physical association). affinity chromatography technology, natural killer cell, acute lymphoblastic leukemia cell line, PMID 12874291
HSPA4 interacts with BAG3 (physical association). coimmunoprecipitation, fibroblast, lung, PMID 19931284; affinity chromatography technology, PMID 12750378; affinity chromatography technology, PMID 20368414; affinity chromatography technology, PMID 19229298; affinity chromatography technology, PMID 23824909
HSPA4 interacts with CD40 (physical association). pull down, epithelial cell, cervical cancer cell line, PMID 12356871; affinity chromatography technology, PMID 12356871
HSPA4 interacts with Cd40 (physical association; Cd40 dna). affinity chromatography technology, macrophage, macrophage cell line, PMID 12356871
HSPA4 interacts with Cul1 (physical association). tandem affinity purification, embryonic kidney cell line, PMID 12684064
HSPA4 physically interacts with IRAK1 (physical interaction). anti tag coimmunoprecipitation, kidney cell line, PMID 15647277
HSPA4 physically interacts with SUGT1 (physical interaction). anti tag coimmunoprecipitation, squamous epithelial cell, laryngeal cancer cell, PMID 17466273; affinity chromatography technology, squamous epithelial cell, laryngeal cancer cell, PMID 17466273; solid phase assay, PMID 17466273; pull down, PMID 17466273